The azaarenes (nitrogen-containing heterocyclic aromatic hydrocarbons) are products of incomplete combustion processes and thus are widely distributed with tar and oil products in the environment.The aerobic bacterial degradation of these growth substrates frequently involves several hydroxylation steps and subsequent dioxygenolytic cleavage of (di)hydroxy-substituted heteroaromatic intermediates to aliphatic metabolites which finally are channeled into central metabolic pathways. As a rule, the initial bacterial hydroxylation of a N-heteroaromatic compound is catalyzed by a molybdenum hydroxylase, which uses a water molecule as source of the incorporated oxygen.
Quinoline, a N-heterocyclic aromatic compound, can be degraded by microbes along different pathways.
Here we show the most genearl functions involvd in quinoline degradation.

Fetzner S.
Abstract Enzymes involved in the aerobic bacterial degradation of N-heteroaromatic compounds: molybdenum hydroxylases and ring-opening 2,4-dioxygenases.
Naturwissenschaften. 2000 Feb;87(2):59-69. Review.
Entries 3,4 are general: no candidates yet.
1H-3-hydroxy-4-oxoquinoline 2,4-dioxygenase-no sequence?-I can find nothing related.


Willumsen PA, Johansen JE, Karlson U, Hansen BM., Isolation and taxonomic affiliation of N-heterocyclic aromatic hydrocarbon-transforming bacteria. Appl Microbiol Biotechnol. 2005 May;67(3):420-8. Epub 2005 Jan 14.

These are the curators' notes on the SEED subsystem N-heterocyclic aromatic compound degradation.